Lgi4: innate immunity interactions
Curated in InnateDB. Organism: Mus musculus.

Adam11 interacts with Lgi4 (physical association). enzyme linked immunosorbent assay, brain, PMID 18974846
Adam22 interacts with Lgi4 (physical association). enzyme linked immunosorbent assay, brain, PMID 18974846
Adam23 interacts with Lgi4 (physical association). enzyme linked immunosorbent assay, brain, PMID 18974846